Curated chemical-gene interactions, Comparative Toxicogenomics Database
Organism: Mus musculus

The compound results in decreased expression of mRNA:
- Adipoq, Cebpa, Cpt1b, Fabp4, Ppara, Pparg (PMID 21569430)
- Gpx2 (PMID 36572071)

Interactions in context:
- the compound inhibits the reaction [TNF protein results in increased phosphorylation of AKT1 protein] (PMID 34126350)
- the compound inhibits the reaction [Diquat results in decreased activity of CAT protein] (PMID 36572071)
- the compound inhibits the reaction [Diquat results in decreased expression of CAT mRNA] (PMID 36572071)
- the compound inhibits the reaction [TNF protein results in increased export of CSF1R protein] (PMID 34126350)
- the compound inhibits the reaction [TNF protein results in increased expression of CSF1R mRNA] (PMID 34126350)
- [the compound co-treated with Diquat] results in decreased expression of GPX2 mRNA (PMID 36572071)
- the compound inhibits the reaction [TNF protein results in increased export of IL6 protein] (PMID 34126350)
- the compound inhibits the reaction [TNF protein results in increased expression of IL6 mRNA] (PMID 34126350)
- the compound inhibits the reaction [TNF protein results in increased phosphorylation of MAPK1 protein] (PMID 34126350)
- the compound inhibits the reaction [TNF protein results in increased phosphorylation of MAPK3 protein] (PMID 34126350)

Effects on cell and tissue processes:
- the compound inhibits the reaction [[Diquat results in increased detection of oxidative stress] which results in increased abundance of Malondialdehyde], in Serum (PMID 36572071)
- the compound inhibits the reaction [Diquat results in decreased glutathione peroxidase activity], in Serum (PMID 36572071)
- the compound inhibits the reaction [[Diquat affects kynurenine metabolic process] which results in increased abundance of Kynurenine], in Serum (PMID 36572071)
- the compound inhibits the reaction [Diquat results in decreased superoxide dismutase activity], in Serum (PMID 36572071)

Compound: 3,4-dihydroxyphenylethanol (MeSH C005975)
